adenosine 5'-tetraphosphate (Homo sapiens): relations recorded in Comparative Toxicogenomics Database

adenosine 5'-tetraphosphate is produced from P(1),P(5)-bis(5'-adenosyl) pentaphosphate.